Hydrogen Peroxide
Trichoplusia ni, Comparative Toxicogenomics Database, MeSH D006861

Effects on cell and tissue processes:
- Hydrogen Peroxide results in increased apoptotic process, in Cell Line, Transformed (PMID 28601557)
- Hydrogen Peroxide results in increased cellular response to DNA damage stimulus, in Cell Line, Transformed (PMID 28601557)
